# Ca2+ Release-activated Ca2+ (CRAC) Channel (CRAC-C)
Organism: Homo sapiens
Source: TCDB, family

Members (4):
1. ORAI1, ORAI3, STIM1, STIM2